Target: vitamin K epoxide reductase complex subunit 1
Class: enzyme
Family: Oxidoreductases
Genes: human VKORC1; mouse Vkorc1; rat Vkorc1

Ligands:
Approved drug: acenocoumarol (inhibitor, inhibition; pIC50 6.1; rat; PMID 17275317)
Approved drug: alitretinoin (inhibitor, inhibition; human; PMID 10327215, 18374197)
Approved drug: dicumarol (inhibitor, inhibition; human; PMID 18610395)
Approved drug: phenindione (inhibitor, inhibition; human; PMID 12978288, 13037763)
Approved drug: phenprocoumon (inhibitor, inhibition; human; PMID 13037763)
Approved drug: warfarin (inhibitor, inhibition, selective; pKi 5.6; human; PMID 23618698)